Macrophage-stimulating protein (MSP) signaling
Homo sapiens pathway, WikiPathways WP5353
Classified as: breast cancer pathway; cancer pathway; ovarian disease; prostate cancer; ovarian cancer; endometrial cancer; osteoblast; breast cancer

A network map of macrophage-stimulating protein (MSP) signaling

How the pathway is wired (the order is not curated; it follows the arrows of the diagram):
1. MST1R {Y1353, Y1360} leads to PIK3R1 {P}
2. MST1R {Y1353, Y1360} leads to PLCG1 {P}
3. MST1R {Y1353, Y1360} leads to SHC1 {P}
4. MST1R {Y1353, Y1360} leads to GRB2 {P}
5. MST1 -- none
6. MST1R {Y1238, Y1239} leads to PIK3R1
7. MST1R {Y1238, Y1239} leads to SRC {Y419} (dashed line)
8. MST1R {Y1238, Y1239} leads to RAF1 {S338} (dashed line)
9. MST1R {Y1238, Y1239} leads to PLCG1 {Y783} (dashed line)
10. MST1R {Y1238, Y1239} leads to PRKCB {S661} + NDRG1 {T346} + HSPB1 {S82} (dashed line)
11. MST1R {Y1238, Y1239} leads to RPS6KA1 {T573} + ELK1 {S383} (dashed line)
12. MST1R {Y1238, Y1239} -> (COL4A1, PDCD4) (transcription/translation) (dashed line)
13. PIK3R1 leads to AKT1 {T308, S473} (dashed line)
14. AKT1 {T308, S473} leads to MTOR {S2448} (dashed line)
15. MTOR {S2448} leads to RPS6KB1 {T412} (dashed line)
16. RPS6KB1 {T412} leads to PDCD4 {S457} (dashed line)
17. RPS6KB1 {T412} leads to RPS6 {S240, S244, S236, S235} (dashed line)
18. RAF1 {S338} leads to MAPK1 {T185, Y187} (dashed line)
19. sf-MST1R leads to PDPK1 {S241} (dashed line)
20. sf-MST1R leads to AKT1 {T308, S473} (dashed line)
21. sf-MST1R leads to SMAD2 {S467, S465} (dashed line)
22. sf-MST1R -> (ZEB1, SLUG (SNAI2), SIP1 (ZEB2)) (transcription/translation) (dashed line)
23. MST1R -> (MMP9, IL1B, TNF) (transcription/translation)
24. MST1R -> (IL10, MMP9, IL1B, MST1R) (transcription/translation)
25. MST1R leads to extracellular region (dashed line)
26. MST1R leads to Superoxide production (dashed line)
27. MST1R leads to NFKB1 (dashed line)
28. NFKB1 leads to NFKB1 (dashed line)
29. MST1R {Y1239, Y1238} leads to PIK3R1
30. MST1R {Y1239, Y1238} leads to RAF1 {S338} (dashed line)
31. MST1R {Y1239, Y1238} -> DUSP4 (transcription/translation) (dashed line)
32. PIK3R1 leads to AKT1 {S473, T308} (dashed line)
33. AKT1 {S473, T308} leads to RPS6 {S236, S235, S244, S240} (dashed line)
34. MST1R leads to AKT1 {P} (dashed line)
35. MST1R leads to MAPK1 {P} (dashed line)
36. MST1R leads to MAPK14 {P} (dashed line)
37. MST1R leads to STAT3 {P} (dashed line)
38. MST1R -> IFNB1 (transcription/translation) (dashed line)
39. MST1R -> (IL6, CXCL2, CXCL10) (transcription/translation) (dashed line)
40. MST1R leads to MAPK8 {P} (dashed line)
41. MST1R leads to STAT1 {P} (dashed line)
42. MAPK3 {P} -> (SOCS1, SOCS3) (transcription/translation) (dashed line)
43. SMAD3 {S423, S425} -> (CDH2, CDH1) (transcription/translation) (dashed line)
44. MAPK3 {P} -> (EGR1, FOS, NR4A1, DUSP1, DUSP6) (transcription/translation) (dashed line)
45. STAT3 (SMAD3) {Y705} -> (SOCS1, SOCS3) (transcription/translation) (dashed line)
46. CY <-> NU
47. none -- Ligand
48. MST1 p.R703C -- none
49. rh-MST1 -- none
50. Ligand other than MST1 (WNT10B) -- none
51. FZD1 leads to CTNNB1 (dashed line)
52. CTNNB1 leads to CTNNB1 (dashed line)
53. MST1R {P} leads to GAB1 {Y627} (dashed line)
54. GAB1 {Y627} leads to SRC {Y419} (dashed line)
55. GAB1 {Y627} -> (CLDN5, OCLN, TJP1) (transcription/translation) (dashed line)
56. SRC {Y419} leads to CTNNB1 (dashed line)
57. MST1R leads to MAPK1 {T185, Y187} (dashed line)
58. MST1R leads to CTNNB1 (dashed line)
59. MST1R leads to SRC {Y419} (dashed line)
60. MST1R leads to SMAD2 {S465, S467} (dashed line)
61. MST1R -> SMAD4 (SMAD6) (transcription/translation) (dashed line)
62. SRC {Y419} -> (IGF1R, FGFR1, VEGFR1 (FLT1), VEGFR2 (KDR), PDGFRA, PDGFRB) (transcription/translation) (dashed line)
63. SRC {Y419} -> (CDH2, VIM, TGFB1, ACTA2, FN1, CDH1) (transcription/translation) (dashed line)
64. MST1R leads to ABL1 {P}
65. MST1R leads to PIK3CA (AKT1) (dashed line)
66. MST1R leads to MAPK1 {Y187, T185} (dashed line; PMID 23542172)
67. MST1R -> CLDN1 (transcription/translation) (dashed line; PMID 18204077)
68. ABL1 {P} leads to CRKL {Y207}
69. ABL1 {P} leads to PCNA {Y211} (dashed line; PMID 23542172)
70. PIK3CA (AKT1) leads to AKT1 {P} (dashed line)
71. AKT1 {P} -> MBD4 (MST1R) (transcription/translation) (dashed line)
72. MST1R leads to MAPK1 {Y187, T185} (dashed line)
73. MST1R leads to SMAD1 {S463, S465} (dashed line)
74. MST1R -> BSP (IBSP) (transcription/translation) (dashed line)
75. MST1R leads to AKT1 {S473} (dashed line)
76. MST1R leads to PRKAA2 {T172, P} (dashed line)
77. PRKAA2 {T172, P} leads to ACACA {P} (dashed line)
78. PRKAA2 {T172, P} -> NR0B2 (transcription/translation) (dashed line; PMID 19720831)
79. ACACA {P} -> (ACO (KLK15), CPT1A, PPARGC1A) (transcription/translation) (dashed line)
80. MAPK3 {Y204, T202} -> DEK (transcription/translation) (dashed line)
81. DEK -> WNT10B (transcription/translation)
82. WNT10B leads to WNT10B (dashed line)
83. WNT10B -- none
84. MAPK3 {T202, Y204} -> (ALP (SLPI), BGLAP, SP7) (transcription/translation) (dashed line)
85. EC <-> CY (dashed line)
86. CY <-> NU (dashed line)
87. MST1R {Y1353, Y1360} leads to MAPK1 {P} (dashed line)
88. MST1R {Y1353, Y1360} leads to MAPK8 {P} (dashed line)
89. MST1R leads to PI3K (dashed line)
90. MST1R leads to SRC (dashed line)
91. MST1R leads to MAP2K1 (dashed line)
92. MST1R leads to PTK2 (dashed line)
93. MST1R inhibits PARP1 {PC} (dashed line)
94. PI3K leads to AKT1 (dashed line)
95. MST1R leads to AKT1 {T308, S473} (dashed line)
96. MST1R leads to TP53 {S392, S15, S46} + JUN {P} (dashed line)
97. AKT1 {T308, S473} leads to MTOR {P} (dashed line)
98. MTOR {P} leads to RPS6KB1 {T412, S447, T444} (dashed line)
99. MST1R -> (CXCL5, CXCL1, VEGFA) (transcription/translation) (dashed line)
100. MST1R leads to RPS6KA3 (dashed line)
101. RPS6KA3 -> (CDH1, VIM) (transcription/translation) (dashed line)
102. MST1R leads to SMAD9 {S465, S467} (dashed line)
103. MST1R -> (ZEB2, VIM, CDH1) (transcription/translation) (dashed line)
104. sf-MST1R leads to AKT1 {S473} (dashed line)
105. AKT1 {S473} leads to GSK3B {S9} (dashed line)
106. GSK3B {S9} leads to CTNNB1 (dashed line)
107. CTNNB1 -> SIX1 (transcription/translation) (dashed line)
108. SIX1 -> (GLUT1 (SLC2A1), LDHA, HK2) (transcription/translation) (dashed line)
109. MAPK3 {T202, Y204} -> CDH1 (transcription/translation) (dashed line)
110. MAP2K2 leads to MAPK1 (dashed line)
111. MAPK3 {P} leads to RPS6KA4 {P} (dashed line)
112. MAPK3 {P} leads to RPS6KA5 {P} (dashed line)
113. MAPK3 leads to MAPK1 (dashed line)
114. RELA -> CXCL8 (transcription/translation) (dashed line)
115. MST1R <=> ITGB1
116. MST1R leads to PTK2 {Y397} (dashed line)
117. CY leads to NU
118. NU leads to CY
119. MST1R Δ 165 {pY} leads to PTEN {S380}
120. MST1R Δ 165 {pY} leads to MAPK1 {Y187, T185} (dashed line)
121. PTEN {S380} leads to MST1R Δ 165 {pY}
122. PTEN {S380} leads to AKT1 {S473} (dashed line)
123. AKT1 {S473} leads to MTOR {S2448} (dashed line)

Also drawn, without a connecting line: TNF [extracellular region]; IL10 [extracellular region]; CCL2 [extracellular region]; IL1B [extracellular region]; CSF2 [extracellular region]; CSF3 [extracellular region]; MAPK9 {P}; MAPK3 {Y204, T202}; MAPK3 {T202, Y204}; MMP9; IL10; EGR1; IL6; IL1B; SOCS1; FOS; CXCL2; TNF; SOCS3; NR4A1; CXCL10; MST1R; DUSP1; SIP1 (ZEB2); CDH1; SLUG (SNAI2); CDH2; DUSP6; ZEB1; COL4A1; PDCD4; MAPK3 {P}; SMAD3 {S423, S425}; SMAD5 {S463, S465}; SMAD9 {S465, S467}; CLDN5; OCLN; TJP1; IGF1R; ALP (SLPI); ACO (KLK15); FGFR1; VIM; BGLAP; CPT1A; SP7; VEGFR1 (FLT1); TGFB1; PPARGC1A; VEGFR2 (KDR); ACTA2; PDGFRA; FN1; PDGFRB; Gastric cancer; Mesothelioma; Pancreatic cancer; Prostate cancer; Endometrial cancer; SMAD5 {S465, S463}; CXCL5; CXCL1; LDHA; HK2; VEGFA; GLUT1 (SLC2A1)

Members (111): MST1, MAPK1, MST1R, MAPK3, SRC, PLCG1, AKT1, MTOR, RPS6KB1, PDCD4, RPS6KA1, RPS6, COL4A1, PCNA, ABL1, WNT10B, DEK, FZD1, CTNNB1, CLDN1, SMAD2, SMAD3, PDPK1, ZEB1, SNAI2, ZEB2, CDH2, CDH1, RPS6KA3, VIM, PTEN, GSK3B, SLC2A1, LDHA, HK2, SMAD9, SMAD5, SMAD1, JUN, RPS6KA4, TP53, RPS6KA5, SLPI, BGLAP, IBSP, SP7, IL10, MMP9, IL1B, TNF, PRKAA2, ACACA, KLK15, CPT1A, PPARGC1A, PTK2, ACTA2, NFKB1, MAPK8, MAPK9, MAPK14, SMAD6, IGF1R, FGFR1, FLT1, KDR, PDGFRA, PDGFRB, TGFB1, FN1, STAT1, SOCS1, SOCS3, NR0B2, STAT3, EGR1, FOS, NR4A1, DUSP1, DUSP6, IL6, CXCL2, CXCL10, GAB1, CLDN5, OCLN, TJP1, PIK3R1, SHC1, GRB2, PRKCB, HSPB1, RAF1, NDRG1, ELK1, DUSP4, CRKL, RELA, CXCL8, CXCL5, CXCL1, VEGFA, SIX1, MAP2K1, MAP2K2, PARP1, ITGB1, CSF2, CCL2, CSF3, IFNB1

Diagram labels: Inflammation and innate immunity; Ovarian cancer; Breast cancer; Cytokine secretion from FVB and C57Bl6 mice peritoneal macrophages; sf-RON overexpression; RON overexpression; Cytokine secretion in healthy smoker alveolar macrophages and MDMs; TGF-beta pathway; In healthy smoker alveolar macrophages and MDMs; MDM Cells; Differentiated U937 Cells; Regulation of M1/M2 macrophage phenotype; Ant-inflammatory response in human monocytoid cells; In primary and metastatic tumors and ER+ cells and HCC-1143 cells; Cigarette smoke toxicity; Regulation of IFN-gamma signaling; Cancer initiation, progression & EMT; Inhibitory effects on systemic innate immunity; Cancer metastasis; Osteoblast differentiation; Blood brain barrier; In T47D cells; Cell Migration; Genetically susceptible MSP variant (p.R703C) to Crohn's disease and ulcerative colitis; Kidney fibrosis & Epithelial-mesenchymal transition; Preservation of blood brain barrier integrity in intracerebral hemorrhage; Cell proliferation, invasion & metastasis; Regulation of non-alcoholic steatohepatitis; Regulation of hepatic gluconegenesis; Other types of cancers; Cell cycle regulation; RON Overexpression; Epithelial-mesenchymal transition; Cell adhesion / motility; DU145 & PC-3 cells; Cell proliferation & anti-apoptosis; Regulation of tumor angiogenesis; Cell proliferation & glucose metabolism; Cell proliferation, migration, invasion & EMT
Literature for components:
- MST1: PMID 30456298
- MAPK1 {T185, Y187}: PMID 30456298
- MST1R {Y1238, Y1239}: PMID 30456298
- MAPK3 {Y204, T202}: PMID 30456298
- SRC {Y419}: PMID 30456298
- PLCG1 {Y783}: PMID 30456298
- AKT1 {T308, S473}: PMID 30456298
- MTOR {S2448}: PMID 30456298
- RPS6KB1 {T412}: PMID 30456298
- PDCD4 {S457}: PMID 30456298
- RPS6KA1 {T573}: PMID 30456298
- RPS6 {S240, S244, S236, S235}: PMID 30456298
- COL4A1: PMID 30456298
- MST1: PMID 23542172, 18204077, 24388747
- MST1R: PMID 23542172, 18204077, 24388747
- PCNA {Y211}: PMID 23542172
- ABL1 {P}: PMID 23542172
- AKT1 {P}: PMID 24388747
- MBD4 (MST1R): PMID 24388747
- MST1R: PMID 24954505
- MST1: PMID 24954505
- WNT10B: PMID 24954505
- DEK: PMID 24954505
- FZD1: PMID 24954505
- CTNNB1: PMID 24954505
- CLDN1: PMID 18204077
- MST1: PMID 21619683
- MST1R: PMID 21619683
- sf-MST1R: PMID 27551332
- SMAD2 {S467, S465}: PMID 27551332
- SMAD3 {S423, S425}: PMID 27551332
- PDPK1 {S241}: PMID 27551332
- AKT1 {T308, S473}: PMID 27551332
- ZEB1: PMID 27551332
- SLUG (SNAI2): PMID 27551332
- SIP1 (ZEB2): PMID 27551332
- CDH2: PMID 27551332
- CDH1: PMID 27551332
- RPS6KA3: PMID 21619683
- CDH1: PMID 21619683
- VIM: PMID 21619683
- MST1R Δ 165 {pY}: PMID 28388571
- PTEN {S380}: PMID 28388571
- MTOR {S2448}: PMID 28388571
- AKT1 {S473}: PMID 28388571
- MAPK1 {Y187, T185}: PMID 28388571
- MAPK3 {Y204, T202}: PMID 28388571
- MST1R: PMID 19838218
- sf-MST1R: PMID 32399910
- AKT1 {S473}: PMID 32399910
- GSK3B {S9}: PMID 32399910
- CTNNB1: PMID 32399910
- GLUT1 (SLC2A1): PMID 32399910
- LDHA: PMID 32399910
- HK2: PMID 32399910
- MST1R: PMID 34712728
- SMAD9 {S465, S467}: PMID 34712728
- SMAD5 {S465, S463}: PMID 34712728
- SMAD1 {S463, S465}: PMID 34712728
- ZEB2: PMID 34712728
- VIM: PMID 34712728
- CDH1: PMID 34712728
- MST1: PMID 30863365
- MST1R: PMID 30863365
- AKT1 {T308, S473}: PMID 30863365
- MTOR {P}: PMID 30863365
- RPS6KB1 {T412, S447, T444}: PMID 30863365
- JUN {P}: PMID 30863365
- MAPK3 {P}: PMID 30863365
- MAPK1 {P}: PMID 30863365
- RPS6KA4 {P}: PMID 30863365
- TP53 {S392, S15, S46}: PMID 30863365
- RPS6KA5 {P}: PMID 30863365
- MST1: PMID 33317230
- MST1R: PMID 33317230
- MAPK1 {Y187, T185}: PMID 33317230
- MAPK3 {T202, Y204}: PMID 33317230
- SMAD1 {S463, S465}: PMID 33317230
- SMAD5 {S463, S465}: PMID 33317230
- SMAD9 {S465, S467}: PMID 33317230
- ALP (SLPI): PMID 33317230
- BGLAP: PMID 33317230
- BSP (IBSP): PMID 33317230
- SP7: PMID 33317230
- MST1 p.R703C: PMID 24409221
- MST1R: PMID 24409221
- AKT1 {S473}: PMID 24409221
- MST1: PMID 15929040
- MST1R: PMID 15929040
- IL10: PMID 15929040
- MMP9: PMID 15929040
- IL1B: PMID 15929040
- TNF: PMID 15929040
- MST1: PMID 27609031
- MST1R: PMID 27609031
- PRKAA2 {T172, P}: PMID 27609031, 19720831
- ACACA {P}: PMID 27609031
- ACO (KLK15): PMID 27609031
- CPT1A: PMID 27609031
- PPARGC1A: PMID 27609031
- MST1: PMID 10688668
- MST1R: PMID 10688668
- PTK2: PMID 10688668
- AKT1: PMID 10688668
- SRC: PMID 10688668
- MAPK3: PMID 10688668
- MST1: PMID 16633352
- MST1R: PMID 17588532
- MAPK1 {Y187, T185}: PMID 17588532
- MAPK3 {T202, Y204}: PMID 17588532
- CDH1: PMID 17588532
- ACTA2: PMID 17588532
- MST1R: PMID 16633352
- NFKB1: PMID 16633352
- TNF: PMID 16633352
- IL1B: PMID 16633352
- IL10: PMID 16633352
- MST1R: PMID 31690042
- SRC {Y419}: PMID 31690042
- SMAD2 {S465, S467}: PMID 31690042
- SMAD3 {S423, S425}: PMID 31690042
- MAPK1 {P}: PMID 31690042
- MAPK3 {P}: PMID 31690042
- MAPK8 {P}: PMID 31690042
- MAPK9 {P}: PMID 31690042
- MAPK14 {P}: PMID 31690042
- SMAD4 (SMAD6): PMID 31690042
- IGF1R: PMID 31690042
- FGFR1: PMID 31690042
- VEGFR1 (FLT1): PMID 31690042
- VEGFR2 (KDR): PMID 31690042
- PDGFRA: PMID 31690042
- PDGFRB: PMID 31690042
- CDH2: PMID 31690042
- VIM: PMID 31690042
- TGFB1: PMID 31690042
- ACTA2: PMID 31690042
- FN1: PMID 31690042
- CDH1: PMID 31690042
- MST1: PMID 18684919
- MST1R: PMID 18684919
- STAT3 (SMAD3) {Y705}: PMID 18684919
- STAT1 {P}: PMID 18684919
- MAPK1 {P}: PMID 18684919
- MAPK3 {P}: PMID 18684919
- MAPK8 {P}: PMID 18684919
- MAPK9 {P}: PMID 18684919
- MAPK14 {P}: PMID 18684919
- SOCS1: PMID 18684919
- SOCS3: PMID 18684919
- NR0B2: PMID 19720831
- MST1: PMID 10222149
- MST1R: PMID 10222149
- PTK2 {Y397}: PMID 10222149
- MST1R: PMID 23817579
- STAT3 {P}: PMID 23817579
- AKT1 {P}: PMID 23817579
- MAPK1 {P}: PMID 23817579
- MAPK3 {P}: PMID 23817579
- MAPK14 {P}: PMID 23817579
- EGR1: PMID 23817579
- FOS: PMID 23817579
- NR4A1: PMID 23817579
- DUSP1: PMID 23817579
- DUSP6: PMID 23817579
- IL6: PMID 23817579
- CXCL2: PMID 23817579
- CXCL10: PMID 23817579
- rh-MST1: PMID 30380151
- MST1R {P}: PMID 30380151
- GAB1 {Y627}: PMID 30380151
- CTNNB1: PMID 30380151
- CLDN5: PMID 30380151
- OCLN: PMID 30380151
- TJP1: PMID 30380151
- MST1: PMID 8918464
- MST1R {Y1353, Y1360}: PMID 8918464
- MAPK1 {P}: PMID 8918464
- MAPK8 {P}: PMID 8918464
- PLCG1 {P}: PMID 8918464
- PIK3R1 {P}: PMID 8918464
- SHC1 {P}: PMID 8918464
- GRB2 {P}: PMID 8918464
- PRKCB {S661}: PMID 30456298
- HSPB1 {S82}: PMID 30456298
- RAF1 {S338}: PMID 30456298
- NDRG1 {T346}: PMID 30456298
- ELK1 {S383}: PMID 30456298
- DUSP4: PMID 30456298
- MST1R {Y1239, Y1238}: PMID 30456298
- PIK3R1: PMID 30456298
- AKT1 {S473, T308}: PMID 30456298
- RPS6 {S236, S235, S244, S240}: PMID 30456298
- MAPK3 {T202, Y204}: PMID 30456298
- PDCD4: PMID 30456298
- MAPK1 {T185, Y187}: PMID 24954505
- MAPK3 {Y204, T202}: PMID 24954505
- MAPK1 {Y187, T185}: PMID 23542172
- MAPK3 {T202, Y204}: PMID 23542172
- CRKL {Y207}: PMID 23542172
- PIK3CA (AKT1): PMID 24388747
- NFKB1: PMID 19838218
- RELA: PMID 19838218
- CXCL8: PMID 19838218
- CXCL5: PMID 19838218
- CXCL1: PMID 19838218
- VEGFA: PMID 19838218
- SIX1: PMID 32399910
- MST1R: PMID 32399910
- SRC {Y419}: PMID 30380151
- MAP2K1: PMID 10688668
- MAPK1: PMID 10688668
- MAP2K2: PMID 10688668
- PARP1 {PC}: PMID 10688668
- ITGB1: PMID 10222149
- IL10: PMID 23817579
- CSF2: PMID 23817579
- CCL2: PMID 23817579
- CSF3: PMID 23817579
- IFNB1: PMID 23817579
References:
- Cunha S et al. (2014) The RON receptor tyrosine kinase promotes metastasis by triggering MBD4-dependent DNA methylation reprogramming. Cell Rep. PMID 24388747
- Danilkovitch A et al. (2000) Two independent signaling pathways mediate the antiapoptotic action of macrophage-stimulating protein on epithelial cells. Mol Cell Biol. PMID 10688668
- Yu Q et al. (2021) RON Mediates Tumor-Promoting Effects in Endometrial Adenocarcinoma. Biomed Res Int. PMID 34712728
- Jeong BC et al. (2020) Macrophage-Stimulating Protein Enhances Osteoblastic Differentiation via the Recepteur d'Origine Nantais Receptor and Extracellular Signal-Regulated Kinase Signaling Pathway. J Bone Metab. PMID 33317230
- Baird AM et al. (2019) When RON MET TAM in Mesothelioma: All Druggable for One, and One Drug for All? Front Endocrinol (Lausanne). PMID 30863365
- Privette Vinnedge LM et al. (2015) The DEK oncogene promotes cellular proliferation through paracrine Wnt signaling in Ron receptor-positive breast cancers. Oncogene. PMID 24954505
- Danilkovitch A et al. (1999) Macrophage stimulating protein-induced epithelial cell adhesion is mediated by a PI3-K-dependent, but FAK-independent mechanism. Exp Cell Res. PMID 10222149
- Lu T et al. (2019) Macrophage stimulating protein preserves blood brain barrier integrity after intracerebral hemorrhage through recepteur d'origine nantais dependent GAB1/Src/β-catenin pathway activation in a mouse model. J Neurochem. PMID 30380151
- Wei X et al. (2005) Altered exon usage in the juxtamembrane domain of mouse and human RON regulates receptor activity and signaling specificity. J Biol Chem. PMID 16166096
- Thobe MN et al. (2010) The Ron receptor tyrosine kinase positively regulates angiogenic chemokine production in prostate cancer cells. Oncogene. PMID 19838218
- Zhang J et al. (2019) Overexpression of macrophage stimulating 1 enhances the anti-tumor effects of IL-24 in esophageal cancer via inhibiting ERK-Mfn2 signaling-dependent mitophagy. Biomed Pharmacother. PMID 30981108
- Ling Y et al. (2017) A novel RON splice variant lacking exon 2 activates the PI3K/AKT pathway via PTEN phosphorylation in colorectal carcinoma cells. Oncotarget. PMID 28388571
- Côté M et al. (2007) Human RON receptor tyrosine kinase induces complete epithelial-to-mesenchymal transition but causes cellular senescence. Biochem Biophys Res Commun. PMID 17588532
- Wilson CB et al. (2008) The RON receptor tyrosine kinase regulates IFN-gamma production and responses in innate immunity. J Immunol. PMID 18684919
- Ganesan R et al. (2011) Proteolytic activation of pro-macrophage-stimulating protein by hepsin. Mol Cancer Res. PMID 21875933
- Chanda D et al. (2016) MSP is a negative regulator of inflammation and lipogenesis in ex vivo models of non-alcoholic steatohepatitis. Exp Mol Med. PMID 27609031
- Wang Z et al. (2021) Short-form RON (sf-RON) enhances glucose metabolism to promote cell proliferation via activating β-catenin/SIX1 signaling pathway in gastric cancer. Cell Biol Toxicol. PMID 32399910
- Zhang K et al. (2008) Activation of RON differentially regulates claudin expression and localization: role of claudin-1 in RON-mediated epithelial cell motility. Carcinogenesis. PMID 18204077
- Santoro MM et al. (2003) Protein phosphatase 1 binds to phospho-Ser-1394 of the macrophage-stimulating protein receptor. Biochem J. PMID 14505491
- Zhao H et al. (2014) The Ron receptor tyrosine kinase activates c-Abl to promote cell proliferation through tyrosine phosphorylation of PCNA in breast cancer. Oncogene. PMID 23542172
- Gunella G et al. (2006) Macrophage-stimulating protein differently affects human alveolar macrophages from smoker and non-smoker patients: evaluation of respiratory burst, cytokine release andNF-kappaB pathway. Br J Pharmacol. PMID 16633352
- Chaudhuri A et al. (2013) Host genetic background impacts modulation of the TLR4 pathway by RON in tissue-associated macrophages. Immunol Cell Biol. PMID 23817579
- Faham N et al. (2018) mTORC1 is a key mediator of RON-dependent breast cancer metastasis with therapeutic potential. NPJ Breast Cancer. PMID 30456298
- Park JS et al. (2019) RON Receptor Tyrosine Kinase Regulates Epithelial Mesenchymal Transition and the Expression of Pro-Fibrotic Markers via Src/Smad Signaling in HK-2 and NRK49F Cells. Int J Mol Sci. PMID 31690042
- Iwama A et al. (1996) STK/RON receptor tyrosine kinase mediates both apoptotic and growth signals via the multifunctional docking site conserved among the HGF receptor family. EMBO J. PMID 8918464
- Kauder SE et al. (2013) Functional consequences of the macrophage stimulating protein 689C inflammatory bowel disease risk allele. PLoS One. PMID 24409221
- Tsutsui S et al. (2005) RON-regulated innate immunity is protective in an animal model of multiple sclerosis. Ann Neurol. PMID 15929040
- Moxley KM et al. (2016) Short-form Ron is a novel determinant of ovarian cancer initiation and progression. Genes Cancer. PMID 27551332
- Ma Q et al. (2011) Ribosomal protein S6 kinase (RSK)-2 as a central effector molecule in RON receptor tyrosine kinase mediated epithelial to mesenchymal transition induced by macrophage-stimulating protein. Mol Cancer. PMID 21619683
- Chanda D et al. (2009) Hepatocyte growth factor family negatively regulates hepatic gluconeogenesis via induction of orphan nuclear receptor small heterodimer partner in primary hepatocytes. J Biol Chem. PMID 19720831